# Fibrinolytic
KEGG drug group DG01707

Class:
- Blood modifier agent
- DG01950  Antithrombotic agent

Members:
- Tissue plasminogen activator (t-PA)
- D02837  Alteplase (USP/INN); Alteplase (genetical recombination) (JAN)  <JP/US>
- D02947  Anistreplase (USAN/INN)
- D05721  Reteplase (USAN/INN)
- D06070  Tenecteplase (USAN/INN)  <US>
- D05412  Monteplase (INN); Monteplase (genetical recombination) (JAN)  <JP>
- D03695  Desmoteplase (USAN/INN)
- D04665  Lanoteplase (USAN/INN); Lanoteplase (genetical recombination) (JAN)
- D05410  Pamiteplase (INN); Pamiteplase (genetical recombination) (JAN)
- D08256  Nateplase (INN)
- D08609  Tisokinase (JAN)
- D09814  Silteplase (INN); Silteplase (genetical recombination) (JAN)
- D09823  Duteplase (INN); Duteplase (genetical recombination) (JAN)
- Urokinase-type plasminogen activator
- DG00162  Urokinase
- D03341  Urokinase (JP19/USAN/INN)  <JP>
- D06270  Urokinase alfa (USAN/INN)
- D09206  Saruplase (INN)
- DG01700  Nasaruplase
- D03324  Nasaruplase (cell culture) (JAN)
- D05123  Nasaruplase beta (USAN/INN)
- D06879  Streptokinase (INN)
- D07422  Fibrinolysin (human) (INN)
- D03157  Brinolase (USAN); Brinase (INN)
- D02938  Ancrod (USAN/INN)
- D03918  Drotrecogin alfa (activated) (USAN)
- D06142  Tifacogin (USAN/INN)
